# Outer capsid protein sigma-1 (gene S1, UniProt P04507, HMDBP14211); also called Sigma1, Cell attachment protein, Hemagglutinin

Organism: Mammalian orthoreovirus 2 D5/Jones
Specific function: Fiber-like molecule that attaches the virion to the host cell membrane by binding to the primary receptor F11R/JAM-A and to sialic acid containing proteins (coreceptor). The interaction of sigma-1 with F11R is required for NF-kB activation and apoptosis. Binding to both sialic acid and F11R is required to induce maximal levels of apoptosis (By similarity).
Domains: Reo_sigma1 (PF01664)

## Gene Ontology
Biological process: virion attachment to host cell; cell adhesion; viral entry into host cell
Cellular component: viral outer capsid

## References
PMID 3855545, PMID 2305549, PMID 2335823